Equation: 1D-myo-inositol hexakisphosphate + H2O = 1D-myo-inositol 1,2,4,5,6-pentakisphosphate + phosphate
Participants:
- 1D-myo-inositol hexakisphosphate [myo-inositol hexakisphosphate(12−)]: CHEBI:58130; formula C6H6O24P6, charge -12; SMILES O=P([O-])([O-])O[C@H]1[C@H](OP(=O)([O-])[O-])[C@@H](OP(=O)([O-])[O-])[C@H](OP(=O)([O-])[O-])[C@@H](OP(=O)([O-])[O-])[C@H]1OP(=O)([O-])[O-]
- H2O [water]: CHEBI:15377; formula H2O, charge 0; SMILES O
- 1D-myo-inositol 1,2,4,5,6-pentakisphosphate [1D-myo-inositol 1,2,4,5,6-pentakisphosphate(10−)]: CHEBI:57798; formula C6H7O21P5, charge -10; SMILES O=P([O-])([O-])O[C@@H]1[C@@H](OP(=O)([O-])[O-])[C@H](OP(=O)([O-])[O-])[C@@H](O)[C@@H](OP(=O)([O-])[O-])[C@H]1OP(=O)([O-])[O-]
- phosphate [hydrogenphosphate]: CHEBI:43474; formula HO4P, charge -2; SMILES O=P([O-])([O-])O
Reaction SMILES (left to right): O=P([O-])([O-])O[C@H]1[C@H](OP(=O)([O-])[O-])[C@@H](OP(=O)([O-])[O-])[C@H](OP(=O)([O-])[O-])[C@@H](OP(=O)([O-])[O-])[C@H]1OP(=O)([O-])[O-].[H]O[H]>>O=P([O-])([O-])O[C@@H]1[C@@H](OP(=O)([O-])[O-])[C@H](OP(=O)([O-])[O-])[C@@H](O)[C@@H](OP(=O)([O-])[O-])[C@H]1OP(=O)([O-])[O-].O=P([O-])([O-])O
Status: approved, chemically balanced.

Enzymes curated in Swiss-Prot (26 proteins, 23 organisms):
- Aspergillus awamori (Black koji mold): phyA (P34753; physiological direction left-to-right; experimental; PMID:8224894); phyB (P34755)
- Aspergillus fumigatus (strain ATCC MYA-4609 / CBS 101355 / FGSC A1100 / Af293) (Neosartorya fumigata): phyA (O00092; physiological direction left-to-right; experimental; PMID:9925555, PMID:9143104)
- Aspergillus nidulans (strain FGSC A4 / ATCC 38163 / CBS 112.46 / NRRL 194 / M139) (Emericella nidulans): phyA (O00093; physiological direction left-to-right; experimental; PMID:9349716, PMID:9925555)
- Aspergillus niger: phyA (P34752; physiological direction left-to-right; experimental; PMID:8387447, PMID:9925555); phyB (P34754)
- Aspergillus oryzae (strain ATCC 42149 / RIB 40) (Yellow koji mold): phyA (Q9C1T1; physiological direction left-to-right; experimental; PMID:36763800)
- Aspergillus terreus: phyA (O00085; physiological direction left-to-right; experimental; PMID:9025298, PMID:9925555); phyA (O00100; physiological direction left-to-right; experimental; PMID:9925555)
- Aspergillus terreus (strain NIH 2624 / FGSC A1156): phyA (Q0CLV1; physiological direction left-to-right; experimental; PMID:9925555)
- Candida albicans (strain SC5314 / ATCC MYA-2876) (Yeast): PHO112 (A0A1D8PS71; physiological direction left-to-right; experimental; PMID:29216308)
- Drosophila melanogaster (Fruit fly): Mipp1 (Q9VV72; physiological direction left-to-right; experimental; PMID:26628373)
- Homo sapiens (Human): MINPP1 (Q9UNW1; physiological direction left-to-right; experimental; PMID:16759730, PMID:33257696, PMID:36589890)
- Neurospora crassa (strain ATCC 24698 / 74-OR23-1A / CBS 708.71 / DSM 1257 / FGSC 987): pht-1 (Q7S9V5; physiological direction left-to-right; experimental; PMID:16630256)
- Penicillium oxalicum: phyA (Q6YNE9; physiological direction left-to-right; experimental; PMID:24839991)
- Rattus norvegicus (Rat): Minpp1 (O35217; physiological direction left-to-right; experimental; PMID:1653239)
- Thermothelomyces thermophilus (Myceliophthora thermophila): PHYA (O00107; physiological direction left-to-right; experimental; PMID:9025298, PMID:9925555)
- Aspergillus ficuum: phyB (P81440)
- Bacillus sp. (strain DS11): phy (O66037; by sequence model)
- Bacillus subtilis: phyC (O31097; by sequence model)
- Bacillus subtilis (strain 168): phy (P42094; by sequence model)
- Dictyostelium discoideum (Social amoeba): mipp1 (Q54ND5; physiological direction left-to-right; by similarity)
- Gallus gallus (Chicken): MINPP1 (F1NPQ2; physiological direction left-to-right; by similarity)
- Mus musculus (Mouse): Minpp1 (Q9Z2L6; physiological direction left-to-right; by similarity)
- Pongo abelii (Sumatran orangutan) (Pongo pygmaeus abelii): MINPP1 (Q5R890; physiological direction left-to-right; by similarity)
- Trichophyton mentagrophytes (strain ATCC MYA-4681 / CBS 112371) (Arthroderma benhamiae): ARB_05933 (D4ANW6; physiological direction left-to-right; by similarity)

Literature: PMID:4310376, PMID:36589890, PMID:4310381, PMID:11368581, PMID:1653239, PMID:4342816

Enzyme classification: EC 3.1.3.62, multiple inositol-polyphosphate phosphatase; EC 3.1.3.8, 3-phytase
Gene Ontology function: GO:0016158 inositol hexakisphosphate 3-phosphatase activity
Cross-references: Reactome R-HSA-1855225.4; EcoCyc RXN0-1001; MetaCyc RXN0-1001; KEGG R03371
Rhea entry RHEA:16989.
